FBL Promotes LPS-Induced Neuroinflammation by Activating the NFKB Signaling Pathway
FBL Promotes LPS-Induced Neuroinflammation by Activating the NF-κB Signaling Pathway. Zhuoyuan Zhang, et al. J Inflamm Res. 2024;17:2217-2231. PMC11018134, F7

Potential mechanisms by which FBL promotes cellular inflammatory injury. FBL is positively regulated by the upstream RAS/MAPK signaling pathway, and FBL further promotes cellular inflammatory responses and cellular injury by upregulating important target genes related to the NF-kB signaling pathway. The signaling pathway upstream of FBL is indicated by the green solid line, and downstream regulatory molecules are indicated by the red solid line.

Possible Homo sapiens genes, matched automatically to the figure's text: CD14, MYD88, FBL
